Early Awakening
Organism: Homo sapiens
Source: DisGeNet, disease

Members (4):
- ADORA2A, GABRB3, LMX1B, MEIS1